Organism: Homo sapiens
Source: DisGeNet, disease

Members (3):
- PLAT, SERPINC1, VWF

Category: Cerebral Thrombus